Caption: Biosynthetic pathway of gallic acid and shikimic acid in plants. DAHPS, 3-deoxy-D-arabino-heptulosonate 7-phosphate synthase; DHQS, 3-dehydroquinate synthase; DQD, 3-dehydroquinate dehydratase; SDH, SA dehydrogenase; QDH, quinate dehydrogenase; UGGT, UDP-glucose: gallate 1-O-galloyltransferase; ECGT, epicatechin: 1-O-galloyl-β-D-glucose O-galloyltransferase.
Paper: Functional Analysis of 3-Dehydroquinate Dehydratase/Shikimate Dehydrogenases Involved in Shikimate Pathway in Camellia sinensis . Keyi Huang, et al. Front Plant Sci. 2019;10:1268. PMC6797610, F1
Pathway figure: Biosynthetic pathway of gallic acid and shikimic acid in plants
